Reaction: 3-Indoleacetonitrile + H2O = (indol-3-yl)acetate + NH4(+)
Not balanced or not checked.
Compounds:
- 3-Indoleacetonitrile (MNXM1093218; biggM:ian)
- H2O (WATER; mnx:WATER), H2O, charge 0, SMILES [H]O[H]
- (indol-3-yl)acetate (MNXM383; chebi:30854), C10H8NO2, charge -1, SMILES O=C([O-])CC1=CNC2=C1C=CC=C2
- NH4(+) (MNXM729302; chebi:28938), H4N, charge 1, SMILES [H][N+]([H])([H])[H]

The same reaction in each source database:
- BiGG: H+ + Indole 3 acetate C10H8NO2 + Ammonia = H2O H2O + 3-Indoleacetonitrile

Names: 3-Indoleacetonitrile aminohydrolase

Source identifiers: BiGG IACAH
MetaNetX MNXR158950
